# Cariprazine H1 Antihistamine Smooth Muscle Relaxation Action Pathway (SMP0174972)

Organism: Homo sapiens
Category: Metabolite Pathway / Drug Action

## Description
Cariprazine is an H1-antihistamine. H1-antihistamines interfere with the agonist action of histamine at the H1 receptor and are administered to attenuate inflammatory process in order to treat conditions such as allergic rhinitis, allergic conjunctivitis, and urticaria. H1-antihistamines act on H1 receptors in T-cells to inhibit the immune response, in blood vessels to constrict dilated blood vessels, and in smooth muscles of lungs and intestines to relax those muscles. H1-antihistamines interfere with the agonist action of histamine at the H1 receptor and are administered to attenuate inflammatory process in order to treat conditions such as allergic rhinitis, allergic conjunctivitis, and urticaria. H1-antihistamines act on H1 receptors in T-cells to inhibit the immune response, in blood vessels to constrict dilated blood vessels, and in smooth muscles of lungs and intestines to relax those muscles. Allergies causes blood vessel dilation which causes swelling (edema) and fluid leakage. Cariprazine also inhibits the H1 histamine receptor on bronchiole smooth muscle myocytes. This normally activates the Gq signalling cascade which activates phospholipase C which catalyzes the production of Inositol 1,4,5-trisphosphate (IP3) and Diacylglycerol (DAG). Because of the inhibition, IP3 doesn't activate the release of calcium from the sarcoplasmic reticulum, and DAG doesn't activate the release of calcium into the cytosol of the endothelial cell. This causes a low concentration of calcium in the cytosol, and it, therefore, cannot bind to calmodulin.Calcium bound calmodulin is required for the activation of myosin light chain kinase. This prevents the phosphorylation of myosin light chain 3, causing an accumulation of myosin light chain 3. This causes muscle relaxation, opening up the bronchioles in the lungs, making breathing easier.

## Proteins
Protein kinase C alpha type (PRKCA, P17252); Myosin light chain kinase, smooth muscle (MYLK, Q15746); Histamine H1 receptor (HRH1, P35367); Voltage-dependent P/Q-type calcium channel subunit alpha-1A (CACNA1A, O00555); Voltage-dependent L-type calcium channel subunit beta-1 (CACNB1, Q02641); Voltage-dependent calcium channel subunit alpha-2/delta-2 (CACNA2D2, Q9NY47); Inositol 1,4,5-trisphosphate receptor type 1 (ITPR1, Q14643); Myosin light chain 3 (MYL3, P08590); Calmodulin-1 (CALM1, P0DP23); Phospholipase; Calmodulin; Kinase

## Genes in the diagram
GNAQ, PLCB1, PPP1CB

## Compounds and other labels in the diagram
Calcium; diacylglycerol; Histamine; Inhibition; Inositol 1,4,5-trisphosphate; Magnesium; Manganese; Phosphatidylinositol 4,5-bisphosphate; Protein

## References
PMID 29126136, PMID 17139284, PMID 17016423, PMID 6387510, PMID 6385987, PMID 7925473, PMID 12508121, PMID 3417683, PMID 3357795, PMID 2789520, PMID 11118617, PMID 10760467, PMID 9628581, PMID 10198165, PMID 8575746